Organism: Homo sapiens
Source: CancerGeneCensus, chr band

Members (2):
- PIK3CA, TBL1XR1

Category: 3q26.32